17beta-Hydroxy-2alpha,17-dimethyl-5alpha-androstan-3-one
KEGG compound C15099
Also called: 2alpha,17alpha-Dimethyldihydrotestosterone

[Properties]
* Formula: C21H34O2
* Exact mass: 318.2559
* Mol weight: 318.4935

[Cross-references]
* CAS: 3381-88-2
* PubChem: 17396096
* ChEBI: 79618
* NIKKAJI: J2.389.967A
